Curated chemical-gene interactions, Comparative Toxicogenomics Database
Organism: Mesocricetus auratus

The compound results in increased methylation of:
- AIFM3, BHLHE22, POU5F1 (PMID 36754249)

The compound results in increased mutagenesis of gene:
- CDKN2B, TP53 (PMID 22410783)

The compound results in decreased methylation of:
- GJA8, KLF17 (PMID 36754249)

The compound results in increased expression of protein:
- BCL2 (PMID 9395224)

The compound results in decreased expression of:
- CDKN2B (PMID 22410783)

Interactions in context:
- the compound promotes the reaction [Tetradecanoylphorbol Acetate results in increased activity of ODC1 protein] (PMID 9395224)

Effects on cell and tissue processes:
- the compound affects regulation of DNA methylation, in Embryo, Mammalian, Cells (PMID 36754249)

Compound: Benzo(a)pyrene (MeSH D001564)
